Relations between molecules in a Homo sapiens pathway from PathBank.
Pathway Commons derived these pairs by rule from the database's reactions. Any PMIDs belong to those reactions, and may not test the pair.

- ACO1 catalyses a step that precedes the step catalysed by IDH1 [PMID 1946430, 2172968, 8041788, 8087205, 9866202, 10419470 and 8 more]; IDH2 [PMID 11969, 2172968, 8087205, 8187868, 9866202, 12234803 and 1 more]; IDH3A, IDH3B, IDH3G.
- ACO2 catalyses a step that precedes the step catalysed by ACO1; IDH1 [PMID 8087205, 9630632, 9866202, 15173171, 16489927]; IDH2 [PMID 11969, 1052766, 1946331, 8087205, 8187868, 9630632 and 13 more]; IDH3A, IDH3B, IDH3G [PMID 1052766, 1946331, 4336621, 10419470, 10601238, 14555658 and 8 more].
- CS catalyses a step that precedes the step catalysed by ACO1 [PMID 106132, 1946430]; ACO2 [PMID 106132, 1052766, 1946331, 6824331, 9630632, 9792662 and 10 more]; DHTKD1 [PMID 2188967, 6824331, 9727038, 9792662, 9809442, 11752427 and 4 more]; DLAT [PMID 3174635, 6824331, 9045657, 9792662, 9809442, 16049940 and 3 more]; DLD [PMID 106132, 1429740, 1542694, 2188967, 2914958, 3174635 and 24 more]; DLST [PMID 106132, 1542694, 2188967, 6824331, 8076640, 9727038 and 12 more]; PDHA1, PDHB [PMID 3174635, 6824331, 9045657, 9792662, 9809442, 9933076 and 7 more]; SUCLG1, SUCLG2 [PMID 9765291, 9933076, 13783048, 16006620].
- DHTKD1 catalyses a step that precedes the step catalysed by SUCLG1, SUCLG2.
- DLAT catalyses a step that precedes the step catalysed by CS [PMID 3174635, 6824331, 9045657, 9792662, 9809442, 16049940 and 3 more].
- DLD catalyses a step that precedes the step catalysed by CS [PMID 3174635, 6824331, 9045657, 9792662, 9809442, 9933076 and 7 more]; SUCLG1 [PMID 1542694, 8076640, 9765290, 9765291, 10727444, 11477096 and 8 more]; SUCLG2 [PMID 1542694, 8076640, 9765290, 9765291, 10727444, 11477096 and 7 more].
- DLST catalyses a step that precedes the step catalysed by SUCLG1 [PMID 1542694, 8076640, 9765290, 9765291, 10727444, 11477096 and 8 more]; SUCLG2 [PMID 1542694, 8076640, 9765290, 9765291, 10727444, 11477096 and 7 more].
- FH catalyses a step that precedes the step catalysed by MDH1 [PMID 409634, 6625603, 9933076, 15565635]; SDHA, SDHB, SDHC, SDHD [PMID 6945861, 16774737, 17111171, 17111172].
- GLS2 catalyses a step that precedes the step catalysed by GLUD1 [PMID 429360, 3214421, 10620514, 11015561, 11903050, 12054821].
- GLUD1 catalyses a step that precedes the step catalysed by DHTKD1, DLD, DLST, IDH1, L2HGDH.
- IDH1 catalyses a step that precedes the step catalysed by ACO2 [PMID 8087205, 9866202, 16489927]; GLUD1, L2HGDH; IDH2 [PMID 8187868, 9866202, 10521434, 12234803, 16489927].
- IDH2 catalyses a step that precedes the step catalysed by ACO1 [PMID 8087205, 8187868, 9866202, 12234803, 16489927]; ACO2 [PMID 8087205, 8187868, 9866202, 10419470, 12234803, 16489927 and 2 more]; GLUD1 [PMID 429360, 11278619, 11903050, 12054821, 12207025, 14832224 and 3 more]; L2HGDH.
- Each of IDH3A, IDH3B, IDH3G catalyses a step that precedes the step catalysed by DHTKD1; DLD, DLST [PMID 1542694, 4336621, 10601238, 11477096, 14555658, 16737955 and 8 more].
- MDH1 catalyses a step that precedes the step catalysed by CS; FH [PMID 9933076, 15565635].
- MPC1 catalyses a step that precedes the step catalysed by DLAT, DLD, PDHA1, PDHB [PMID 4822737, 11945601, 12651851, 21908116, 22628558, 25748677 and 5 more]; PC [PMID 4822737, 4826475, 9585002, 9597748, 10229653, 11945601 and 14 more].
- PC catalyses a step that precedes the step catalysed by CS [PMID 106132, 4826475, 6548474, 6824331, 9585002, 9597748 and 13 more]; MDH1.
- Each of PDHA1, PDHB catalyses a step that precedes the step catalysed by CS [PMID 3174635, 6824331, 9045657, 9792662, 9809442, 9933076 and 7 more].
- Each of SDHA, SDHB, SDHC, SDHD catalyses a step that precedes the step catalysed by FH [PMID 6945861, 8200987, 8682198, 14249115, 14946179, 15652751 and 15 more]; SUCLG1, SUCLG2 [PMID 6945861, 9765291].
- SUCLG1 catalyses a step that precedes the step catalysed by DHTKD1 [PMID 2188967, 9727038, 9765290, 9765291, 10727444, 11752427 and 6 more]; DLAT [PMID 3174635, 9045657, 9765290, 9765291, 10727444, 13181903 and 5 more]; DLD [PMID 1429740, 1542694, 2188967, 2914958, 3174635, 7918575 and 23 more]; DLST [PMID 1542694, 2188967, 8076640, 9727038, 9765290, 9765291 and 13 more]; PDHA1, PDHB [PMID 3174635, 9045657, 9765290, 9765291, 10727444, 12372595 and 8 more]; SDHA, SDHB, SDHC, SDHD [PMID 6945861, 8682198, 9765290, 9765291, 10727444, 13181903 and 17 more].
- SUCLG2 catalyses a step that precedes the step catalysed by DHTKD1 [PMID 2188967, 9727038, 9765290, 9765291, 10727444, 11752427 and 5 more]; DLAT [PMID 3174635, 9045657, 9765290, 9765291, 10727444, 13181903 and 4 more]; DLD [PMID 1429740, 1542694, 2188967, 2914958, 3174635, 7918575 and 22 more]; DLST [PMID 1542694, 2188967, 8076640, 9727038, 9765290, 9765291 and 12 more]; PDHA1, PDHB [PMID 3174635, 9045657, 9765290, 9765291, 10727444, 12372595 and 7 more]; SDHA, SDHB, SDHC, SDHD [PMID 6945861, 8682198, 9765290, 9765291, 10727444, 13181903 and 16 more].
- Each of QH2, FADH2 is consumed under control of SDHA, SDHB, SDHC, SDHD.
- Coenzyme A is consumed under control of DHTKD1, DLAT, DLD, DLST, PDHA1, PDHB, SUCLG1, SUCLG2.
- acetyl-CoA is consumed under control of CS.
- Each of water, L-glutamine is consumed under control of GLS2.
- Each of hydron, NAD(+), NADH is consumed under control of MDH1.
- succinyl-CoA is consumed under control of SUCLG1, SUCLG2.
- ATP is consumed under control of PC.
- succinic acid is consumed under control of SDHA, SDHB, SDHC, SDHD, SUCLG1, SUCLG2.
- FAD is consumed under control of SDHA, SDHB, SDHC, SDHD [PMID 6945861].
- hydrogencarbonate is consumed under control of PC [PMID 4826475, 6548474, 9585002, 9597748, 10229653, 12437512 and 4 more].
- fumaric acid is consumed under control of FH, SDHA, SDHB, SDHC, SDHD.
- ammonium is consumed under control of GLUD1 [PMID 429360, 753382, 11903050, 12054821].
- oxaloacetic acid is consumed under control of CS, MDH1.
- citric acid is consumed under control of ACO1 [PMID 1946430, 8041788, 16407072, 25550467]; ACO2.
- (S)-malic acid is consumed under control of FH, MDH1.
- isocitric acid is consumed under control of ACO2, IDH1, IDH2, IDH3A, IDH3B, IDH3G.
- 2-oxoglutaric acid is consumed under control of DHTKD1, DLD, DLST, GLUD1, IDH1, L2HGDH.
- cis-aconitic acid is consumed under control of ACO2.
- pyruvic acid is consumed under control of DLAT, DLD, PC, PDHA1, PDHB.
- coenzyme Q10 is consumed under control of SDHA, SDHB, SDHC, SDHD [PMID 8682198, 14249115, 14946179, 15652751, 15987702, 16143825 and 7 more].
- Each of QH2, FADH2 is used to produce FAD, coenzyme Q10, succinic acid.
- Coenzyme A is used to produce acetyl-CoA, succinyl-CoA.
- acetyl-CoA is used to produce Coenzyme A, citric acid.
- Each of water, L-glutamine is used to produce L-glutamic acid, ammonia.
- Each of hydron, NADH is used to produce (S)-malic acid, NAD(+).
- succinyl-CoA is used to produce Coenzyme A, succinic acid.
- Each of ATP, hydrogencarbonate is used to produce ADP, oxaloacetic acid, phosphate(3-).
- succinic acid is used to produce FADH2, QH2, fumaric acid, succinyl-CoA.
- NAD(+) is used to produce NADH, hydron, oxaloacetic acid.
- Each of FAD, coenzyme Q10 is used to produce FADH2, QH2, fumaric acid.
- fumaric acid is used to produce (S)-malic acid, FAD, coenzyme Q10, succinic acid.
- ammonium is used to produce L-glutamic acid.
- oxaloacetic acid is used to produce (S)-malic acid, Coenzyme A, NAD(+), citric acid.
- citric acid is used to produce cis-aconitic acid, isocitric acid.
- (S)-malic acid is used to produce NADH, fumaric acid, hydron, oxaloacetic acid.
- isocitric acid is used to produce 2-oxoglutaric acid, cis-aconitic acid.
- 2-oxoglutaric acid is used to produce (S)-2-hydroxyglutaric acid, 2-hydroxyglutaric acid, L-glutamic acid, isocitric acid, succinyl-CoA.
- cis-aconitic acid is used to produce citric acid, isocitric acid.
- pyruvic acid is used to produce ADP, acetyl-CoA, oxaloacetic acid, phosphate(3-).
- ACO1 controls production of isocitric acid.
- ACO2 controls production of cis-aconitic acid, citric acid, isocitric acid.
- CS controls production of Coenzyme A, citric acid.
- Each of DHTKD1, DLST controls production of succinyl-CoA.
- Each of DLAT, PDHA1, PDHB controls production of acetyl-CoA.
- DLD controls production of acetyl-CoA, succinyl-CoA.
- FH controls production of (S)-malic acid, fumaric acid.
- GLS2 controls production of L-glutamic acid; ammonia [PMID 17267261].
- GLUD1 controls production of L-glutamic acid.
- IDH1 controls production of 2-oxoglutaric acid, isocitric acid.
- Each of IDH2, IDH3A, IDH3B, IDH3G controls production of 2-oxoglutaric acid.
- L2HGDH controls production of 2-hydroxyglutaric acid [PMID 25800467]; (S)-2-hydroxyglutaric acid.
- MDH1 controls production of (S)-malic acid, NAD(+), NADH, hydron, oxaloacetic acid.
- PC controls production of ADP, oxaloacetic acid, phosphate(3-).
- Each of SDHA, SDHB, SDHC, SDHD controls production of FADH2, QH2, coenzyme Q10, fumaric acid, succinic acid; FAD [PMID 6945861].
- Each of SUCLG1, SUCLG2 controls production of Coenzyme A, succinic acid, succinyl-CoA.
- QH2 reacts with FADH2, fumaric acid.
- Coenzyme A reacts with 2-oxoglutaric acid, pyruvic acid, succinic acid.
- Each of acetyl-CoA, NADH reacts with oxaloacetic acid.
- water reacts with L-glutamine.
- hydron reacts with NADH, oxaloacetic acid.
- succinyl-CoA reacts with phosphate(3-).
- ATP reacts with hydrogencarbonate, pyruvic acid.
- succinic acid reacts with FAD, coenzyme Q10.
- NAD(+) reacts with (S)-malic acid.
- FAD reacts with coenzyme Q10.
- hydrogencarbonate reacts with pyruvic acid.
- FADH2 reacts with fumaric acid.
- ammonium reacts with 2-oxoglutaric acid.
- MPC1 controls transport of the chemical pyruvic acid.
- Found in complexes with one another: DLAT, DLD, PDHA1, PDHB [PMID 11752427, 11795479, 14681455, 16436377, 19081061, 19240034 and 2 more].
- Found in complexes with one another: DHTKD1, DLD, DLST [PMID 29211711].
- Found in complexes with one another: SDHA, SDHB, SDHC, SDHD [PMID 11803021, 14681455, 30030361].
- Found in complexes with one another: IDH3A, IDH3B, IDH3G [PMID 14555658, 14681455, 28098230, 28139779].
- Found in complexes with one another: SUCLG1, SUCLG2 [PMID 14681455, 15234968, 32627745].

Genes (27): ACO1, ACO2, CS, DHTKD1, DLAT, DLD, DLST, FH, GLS2, GLUD1, IDH1, IDH2, IDH3A, IDH3B, IDH3G, L2HGDH, MDH1, MPC1, PC, PDHA1, PDHB, SDHA, SDHB, SDHC, SDHD, SUCLG1, SUCLG2
Small molecules (30): (S)-2-hydroxyglutaric acid; (S)-malic acid; 2-hydroxyglutaric acid; 2-oxoglutaric acid; ADP; ATP; Coenzyme A; FAD; FADH2; L-glutamic acid; L-glutamine; NAD(+); NADH; QH2; acetyl-CoA; ammonia; ammonium; cis-aconitic acid; citric acid; coenzyme Q10; fumaric acid; hydrogencarbonate; hydron; isocitric acid; oxaloacetic acid; phosphate(3-); pyruvic acid; succinic acid; succinyl-CoA; water

Pathway: The Oncogenic Action of L-2-Hydroxyglutarate in Hydroxyglutaric aciduria